Curated chemical-gene interactions, Comparative Toxicogenomics Database
Organism: Homo sapiens

The compound results in increased phosphorylation of protein:
- EIF2A (PMID 17283163)

The compound results in decreased activity of protein:
- FASN (PMID 12798352)

The compound affects the expression of protein:
- PIEZO1 (PMID 37117602)

Interactions in context:
- the compound affects the reaction [ERN1 protein affects the splicing of XBP1 mRNA] (PMID 17283163)
- [the compound results in decreased activity of FASN protein] which results in decreased abundance of Phosphorylcholine (PMID 18723500)
- the compound inhibits the reaction [Fructose results in decreased expression of HNF4A mRNA] (PMID 17992261)
- the compound inhibits the reaction [Glucose results in decreased expression of HNF4A mRNA] (PMID 17992261)
- the compound inhibits the reaction [Fructose results in decreased expression of SHBG protein] (PMID 17992261)
- the compound inhibits the reaction [Glucose results in decreased expression of SHBG protein] (PMID 17992261)

Compound: Cerulenin (MeSH D002569)
